Proposed model of metabolic co-regulation between DAPG and pyoluteorin biosynthetic pathways in P
Novel mechanism of metabolic co-regulation coordinates the biosynthesis of secondary metabolites in Pseudomonas protegens. Qing Yan, et al. eLife. 2017;6:e22835. PMC5395296, F8

Phloroglucinol (PG) is synthesized by the type III polyketide synthase PhlD in the DAPG biosynthetic pathway, and processed into PG-Cl and PG-Cl2 by the halogenase PltM encoded in the pyoluteorin gene cluster. The PG-Cl and PG-Cl2 putatively bind to regulator PltR and induce transcription of pyoluteorin biosynthetic genes and prompt production of pyoluteorin. In these two pathways, the final products (DAPG and pyoluteorin), the biosynthesis intermediate (PG) and its derivatives (PG-CL, PG-Cl2) can be released and used by bacteria and function as cell-cell communication signals.DOI: http://dx.doi.org/10.7554/eLife.22835.032
